Caption: Hypothetic model of HCRP-1 depletion inhibits BIM expression via the EGFR–AKT signaling pathway
Paper: HCRP-1 regulates EGFR–AKT–BIM-mediated anoikis resistance and serves as a prognostic marker in human colon cancer. Feifei Chen, et al. Cell Death Dis. 2018 Dec;9(12):1176. PMC6281589, F8
Pathway figure: Hypothetic model of HCRP-1 depletion inhibits BIM expression via the EGFR–AKT signaling pathway
